Arsenic Trioxide (part 23 of 26)
Homo sapiens, Comparative Toxicogenomics Database, MeSH D000077237

- [Cyclosporine co-treated with Arsenic Trioxide] results in increased positive regulation of autophagy, in Cervix Uteri, Cell Line, Tumor (PMID 36100036)
- MK-886 inhibits the reaction [Arsenic Trioxide results in increased positive regulation of autophagy], in Hepatic Stellate Cells, Cell Line (PMID 30677399)
- SQSTM1 protein promotes the reaction [Arsenic Trioxide results in increased positive regulation of autophagy], in Cell Line, Tumor (PMID 22898604)
- Taurine inhibits the reaction [Arsenic Trioxide results in increased positive regulation of autophagy], in Hepatic Stellate Cells, Cell Line (PMID 30677399)
- Vincristine inhibits the reaction [[Arsenic Trioxide co-treated with benzyloxycarbonylleucyl-leucyl-leucine aldehyde] results in increased positive regulation of autophagy], in Lymphocytes, Cell Line, Tumor (PMID 25446377)
- Arsenic Trioxide inhibits the reaction [lonidamine results in increased positive regulation of cAMP-dependent protein kinase activity], in Cell Line, Tumor (PMID 23041229)
- Arsenic Trioxide results in decreased positive regulation of canonical Wnt signaling pathway, in Jurkat Cells (PMID 28565807)
- Arsenic Trioxide results in increased positive regulation of cardiac endothelial to mesenchymal transition, in Heart, Aorta, Endothelial Cells, Cells, Cultured (PMID 39059093)
- Diosgenin inhibits the reaction [Arsenic Trioxide results in increased positive regulation of cardiac endothelial to mesenchymal transition], in Heart, Aorta, Endothelial Cells, Cells, Cultured (PMID 39059093)
- IL6 protein promotes the reaction [Arsenic Trioxide results in increased positive regulation of cardiac endothelial to mesenchymal transition], in Heart, Aorta, Endothelial Cells, Cells, Cultured (PMID 39059093)
- Arsenic Trioxide inhibits the reaction [CpG ODN 2006 results in increased positive regulation of CD4-positive, alpha-beta T cell proliferation], in CD4-Positive T-Lymphocytes (PMID 32642412)
- Arsenic Trioxide results in increased positive regulation of cell cycle phase transition, in MCF-7 Cells, Breast, Epithelial Cells, Cell Line (PMID 38746032)
- 2-Methoxyestradiol promotes the reaction [Arsenic Trioxide results in increased positive regulation of cell death], in Urinary Bladder, Epithelial Cells, Cell Line, Tumor (PMID 23967052)
- 4,4'-Diisothiocyanostilbene-2,2'-Disulfonic Acid inhibits the reaction [[Arsenic Trioxide co-treated with Ascorbic Acid co-treated with Disulfiram] results in increased positive regulation of cell death], in Pancreas, Cell Line, Tumor (PMID 24126434)
- Acetylcysteine inhibits the reaction [[Arsenic Trioxide co-treated with Ascorbic Acid co-treated with Disulfiram] results in increased positive regulation of cell death], in Pancreas, Cell Line, Tumor (PMID 24126434)
- [Arsenic Trioxide co-treated with Ascorbic Acid co-treated with Disulfiram] results in increased positive regulation of cell death, in Hematopoietic Stem Cells, Cells, Cultured (PMID 24126434)
- [Arsenic Trioxide co-treated with Ascorbic Acid] results in increased positive regulation of cell death, in Hematopoietic Stem Cells, Cells, Cultured (PMID 24126434)
- [Arsenic Trioxide co-treated with Disulfiram] results in increased positive regulation of cell death, in Hematopoietic Stem Cells, Cells, Cultured (PMID 24126434)
- [Arsenic Trioxide co-treated with Doxorubicin] results in increased positive regulation of cell death, in B-Lymphocytes, Cell Line, Tumor (PMID 24738333)
- Arsenic Trioxide promotes the reaction [pralsetinib results in increased positive regulation of cell death], in Thyroid Gland, Cell Line, Tumor (PMID 37301138)
- Arsenic Trioxide results in increased positive regulation of cell death, in Monocytes, Cell Line, Tumor (PMID 26708503)
- Arsenic Trioxide results in increased positive regulation of cell death, in Myeloid Progenitor Cells, Cell Line, Tumor (PMID 25003661)
- Arsenic Trioxide results in increased positive regulation of cell death, in Lymphoid Progenitor Cells, Cell Line, Tumor (PMID 25003661)
- Arsenic Trioxide results in increased positive regulation of cell death, in Retina, Cell Line, Tumor (PMID 25246272)
- Arsenic Trioxide results in increased positive regulation of cell death, in Urinary Bladder, Epithelial Cells, Cell Line, Tumor (PMID 23967052)
- Arsenic Trioxide results in increased positive regulation of cell death, in Bone and Bones, Mesenchymal Stem Cells, Cell Line, Tumor (PMID 25317073)
- Arsenic Trioxide results in increased positive regulation of cell death, in Neuroglia, Cell Line, Tumor (PMID 24276018)
- Arsenic Trioxide results in increased positive regulation of cell death, in U937 Cells (PMID 25446377)
- Arsenic Trioxide results in increased positive regulation of cell death, in Lymphocytes, Cell Line, Tumor (PMID 25446377)
- Arsenic Trioxide results in increased positive regulation of cell death, in Hematopoietic Stem Cells, Cells, Cultured (PMID 24126434)
- Arsenic Trioxide results in increased positive regulation of cell death, in Pancreas, Cell Line, Tumor (PMID 24126434)
- Arsenic Trioxide results in increased positive regulation of cell death, in B-Lymphocytes, Cell Line, Tumor (PMID 27829220)
- Arsenic Trioxide results in increased positive regulation of cell death, in B-Lymphocytes, Tumor Cells, Cultured (PMID 27829220)
- Arsenic Trioxide results in increased positive regulation of cell death, in Brain, Neuroglia, Cell Line, Tumor (PMID 28458011)
- Arsenic Trioxide results in increased positive regulation of cell death, in K562 Cells (PMID 33070465)
- [Ascorbic Acid co-treated with Disulfiram] promotes the reaction [Arsenic Trioxide results in increased positive regulation of cell death], in Pancreas, Cell Line, Tumor (PMID 24126434)
- benzyloxycarbonylleucyl-leucyl-leucine aldehyde inhibits the reaction [Arsenic Trioxide results in increased positive regulation of cell death], in Lymphocytes, Cell Line, Tumor (PMID 25446377)
- benzyloxycarbonylleucyl-leucyl-leucine aldehyde promotes the reaction [Arsenic Trioxide results in increased positive regulation of cell death], in U937 Cells (PMID 25446377)
- Buthionine Sulfoximine promotes the reaction [Arsenic Trioxide results in increased positive regulation of cell death], in Myeloid Progenitor Cells, Cell Line, Tumor (PMID 25003661)
- cobaltiprotoporphyrin promotes the reaction [Arsenic Trioxide results in increased positive regulation of cell death], in B-Lymphocytes, Cell Line, Tumor (PMID 27829220)
- [Cyclosporine co-treated with Arsenic Trioxide] results in increased positive regulation of cell death, in Cervix Uteri, Cell Line, Tumor (PMID 36100036)
- Dextran Sulfate inhibits the reaction [[Arsenic Trioxide co-treated with Ascorbic Acid co-treated with Disulfiram] results in increased positive regulation of cell death], in Pancreas, Cell Line, Tumor (PMID 24126434)
- Disulfiram promotes the reaction [Arsenic Trioxide results in increased positive regulation of cell death], in Pancreas, Cell Line, Tumor (PMID 24126434)
- Ethionamide promotes the reaction [Arsenic Trioxide results in increased positive regulation of cell death], in Monocytes, Cell Line, Tumor (PMID 26708503)
- Ethionamide promotes the reaction [Arsenic Trioxide results in increased positive regulation of cell death], in U937 Cells (PMID 26708503)
- GLS2 protein promotes the reaction [Arsenic Trioxide results in increased positive regulation of cell death], in Neuroglia, Cell Line, Tumor (PMID 24276018)
- GLS protein inhibits the reaction [Arsenic Trioxide results in increased positive regulation of cell death], in Neuroglia, Cell Line, Tumor (PMID 24276018)
- HMOX1 protein inhibits the reaction [Arsenic Trioxide results in increased positive regulation of cell death], in HL-60 Cells (PMID 25003661)
- HMOX1 protein promotes the reaction [Arsenic Trioxide results in increased positive regulation of cell death], in B-Lymphocytes, Cell Line, Tumor (PMID 27829220)
- Isoniazid promotes the reaction [Arsenic Trioxide results in increased positive regulation of cell death], in Monocytes, Cell Line, Tumor (PMID 26708503)
- KEAP1 mRNA inhibits the reaction [Ethionamide promotes the reaction [Arsenic Trioxide results in increased positive regulation of cell death]], in Monocytes, Cell Line, Tumor (PMID 26708503)
- KEAP1 mRNA promotes the reaction [Arsenic Trioxide results in increased positive regulation of cell death], in Monocytes, Cell Line, Tumor (PMID 26708503)
- Mn(III) 5,10,15,20-tetrakis(N-methylpyridinium-2-yl)porphyrin inhibits the reaction [[Arsenic Trioxide co-treated with Ascorbic Acid co-treated with Disulfiram] results in increased positive regulation of cell death], in Pancreas, Cell Line, Tumor (PMID 24126434)
- NFE2L2 mRNA inhibits the reaction [Arsenic Trioxide results in increased positive regulation of cell death], in Monocytes, Cell Line, Tumor (PMID 26708503)
- NFE2L2 mRNA promotes the reaction [Ethionamide promotes the reaction [Arsenic Trioxide results in increased positive regulation of cell death]], in Monocytes, Cell Line, Tumor (PMID 26708503)
- Potassium Cyanide inhibits the reaction [[Arsenic Trioxide co-treated with Ascorbic Acid co-treated with Disulfiram] results in increased positive regulation of cell death], in Pancreas, Cell Line, Tumor (PMID 24126434)
- RARA gene mutant form inhibits the reaction [Tretinoin promotes the reaction [Arsenic Trioxide results in increased positive regulation of cell death]], in Myeloid Progenitor Cells, Cell Line, Tumor (PMID 25003661)
- Ro 41-5253 inhibits the reaction [Tretinoin promotes the reaction [Arsenic Trioxide results in increased positive regulation of cell death]], in Myeloid Progenitor Cells, Cell Line, Tumor (PMID 25003661)
- SATB1 protein inhibits the reaction [Arsenic Trioxide results in increased positive regulation of cell death], in Bone and Bones, Mesenchymal Stem Cells, Cell Line, Tumor (PMID 25317073)
- Tretinoin promotes the reaction [Arsenic Trioxide results in increased positive regulation of cell death], in Myeloid Progenitor Cells, Cell Line, Tumor (PMID 25003661)
- Valproic Acid inhibits the reaction [Arsenic Trioxide results in increased positive regulation of cell death], in Lymphocytes, Cell Line, Tumor (PMID 25446377)
- Valproic Acid promotes the reaction [Arsenic Trioxide results in increased positive regulation of cell death], in U937 Cells (PMID 25446377)
- Valproic Acid promotes the reaction [benzyloxycarbonylleucyl-leucyl-leucine aldehyde inhibits the reaction [Arsenic Trioxide results in increased positive regulation of cell death]], in Lymphocytes, Cell Line, Tumor (PMID 25446377)
- zinc protoporphyrin inhibits the reaction [Arsenic Trioxide results in increased positive regulation of cell death], in B-Lymphocytes, Cell Line, Tumor (PMID 27829220)
- zinc protoporphyrin promotes the reaction [Arsenic Trioxide results in increased positive regulation of cell death], in Myeloid Progenitor Cells, Cell Line, Tumor (PMID 25003661)
- Arsenic Trioxide promotes the reaction [Tretinoin results in increased positive regulation of cell differentiation], in HL-60 Cells (PMID 20615082)
- Arsenic Trioxide results in increased positive regulation of cell differentiation, in Cell Line, Tumor (PMID 20226526, 22967415, 23864846)
- Arsenic Trioxide results in increased positive regulation of cell differentiation, in HL-60 Cells (PMID 22614916)
- Gefitinib promotes the reaction [Arsenic Trioxide results in increased positive regulation of cell differentiation], in Cell Line, Tumor (PMID 20226526)
- RAP1GAP protein promotes the reaction [Arsenic Trioxide results in increased positive regulation of cell differentiation], in HL-60 Cells (PMID 22614916)
- Arsenic Trioxide results in decreased positive regulation of cell migration, in Neuroglia, Cell Line, Tumor (PMID 24276018)
- Arsenic Trioxide results in increased positive regulation of cell migration, in Cervix Uteri, Epithelial Cells, Cell Line, Tumor (PMID 25728215)
- Arsenic Trioxide results in increased positive regulation of cell migration, in MCF-7 Cells, Breast, Epithelial Cells, Cell Line (PMID 38746032)
- Arsenic Trioxide results in increased positive regulation of cell migration, in Lung, Bronchi, Epithelial Cells, Cell Line (PMID 37424815)
- FSCN1 promotes the reaction [Arsenic Trioxide results in increased positive regulation of cell migration], in Lung, Bronchi, Epithelial Cells, Cell Line (PMID 37424815)
- GLS protein inhibits the reaction [Arsenic Trioxide results in decreased positive regulation of cell migration], in Neuroglia, Cell Line, Tumor (PMID 24276018)
- GRB10 protein promotes the reaction [[Arsenic Trioxide co-treated with apatinib] results in increased positive regulation of cell migration], in Lung, Cell Line, Tumor (PMID 39223679)
- MEG3 inhibits the reaction [Arsenic Trioxide results in increased positive regulation of cell migration], in Lung, Bronchi, Epithelial Cells, Cell Line (PMID 37424815)
- NQO1 promotes the reaction [Arsenic Trioxide results in increased positive regulation of cell migration], in Lung, Bronchi, Epithelial Cells, Cell Line (PMID 37424815)
- 3-(2,4-dichloro-5-methoxyphenyl)-2-sulfanyl-4(3H)-quinazolinone inhibits the reaction [[[Arsenic Trioxide results in increased positive regulation of mitophagy] which results in decreased expression of PTGS2 protein] which results in decreased positive regulation of cell population proliferation], in Hep G2 Cells (PMID 27318970)
- Arsenic Trioxide affects positive regulation of cell population proliferation, in HEK293 Cells (PMID 25574600)
- Arsenic Trioxide affects positive regulation of cell population proliferation, in Urothelium, Cell Line (PMID 25574600)
- [Arsenic Trioxide co-treated with BIBR 1532] results in decreased positive regulation of cell population proliferation, in Myeloid Progenitor Cells, Cell Line, Tumor (PMID 23293885)
- [Arsenic Trioxide co-treated with Humic Substances] results in decreased positive regulation of cell population proliferation, in Cervix Uteri, Epithelial Cells, Cell Line, Tumor (PMID 25728215)
- [Arsenic Trioxide co-treated with Itraconazole] results in decreased positive regulation of cell population proliferation, in Myeloid Cells, Cell Line, Tumor (PMID 27784375)
- [Arsenic Trioxide co-treated with MIR539 mRNA] results in decreased positive regulation of cell population proliferation, in Hepatocytes, Cell Line, Tumor (PMID 27717846)
- Arsenic Trioxide inhibits the reaction [VEGFA protein results in increased positive regulation of cell population proliferation], in Foreskin, Dermis, Endothelium, Lymphatic, Endothelial Cells, Cell Line (PMID 38275666)
- Arsenic Trioxide inhibits the reaction [VEGFC protein results in increased positive regulation of cell population proliferation], in Foreskin, Dermis, Endothelium, Lymphatic, Endothelial Cells, Cell Line (PMID 38275666)
- Arsenic Trioxide promotes the reaction [Ascorbic Acid results in decreased positive regulation of cell population proliferation], in Bone and Bones, Cell Line, Tumor (PMID 25555879)
- Arsenic Trioxide promotes the reaction [Bortezomib results in decreased positive regulation of cell population proliferation], in Myeloid Progenitor Cells, Cell Line, Tumor (PMID 22922937)
- Arsenic Trioxide promotes the reaction [Curcumin results in decreased positive regulation of cell population proliferation], in Myeloid Progenitor Cells, Cell Line, Tumor (PMID 27430728)
- Arsenic Trioxide promotes the reaction [Decitabine results in decreased positive regulation of cell population proliferation], in Myeloid Progenitor Cells, Cell Line, Tumor (PMID 27812249)
- Arsenic Trioxide promotes the reaction [Homoharringtonine results in decreased positive regulation of cell population proliferation], in Myeloid Progenitor Cells, Cell Line, Tumor (PMID 23980369)
- Arsenic Trioxide promotes the reaction [Matrines results in decreased positive regulation of cell population proliferation], in Myeloid Progenitor Cells, Cell Line, Tumor (PMID 23700110)
- Arsenic Trioxide promotes the reaction [PD 173074 results in increased positive regulation of cell population proliferation], in Lung, Epithelial Cells, Cell Line, Tumor (PMID 27794399)
- Arsenic Trioxide promotes the reaction [Plant Extracts results in decreased positive regulation of cell population proliferation], in Myeloid Progenitor Cells, Cell Line, Tumor (PMID 26160715)
- Arsenic Trioxide promotes the reaction [polyphyllin I results in decreased positive regulation of cell population proliferation], in Myeloid Progenitor Cells, Cell Line, Tumor (PMID 26821882)
- Arsenic Trioxide promotes the reaction [sanguinarine results in decreased positive regulation of cell population proliferation], in Lung, Cell Line, Tumor (PMID 24345465)
- Arsenic Trioxide promotes the reaction [Sirolimus results in decreased positive regulation of cell population proliferation], in MCF-7 Cells (PMID 23255002)
- Arsenic Trioxide promotes the reaction [Sorafenib results in decreased positive regulation of cell population proliferation], in Hepatocytes, Cell Line, Tumor (PMID 25416439)
- Arsenic Trioxide results in decreased positive regulation of cell population proliferation, in HL-60 Cells (PMID 25436934)
- Arsenic Trioxide results in decreased positive regulation of cell population proliferation, in Myeloid Progenitor Cells, Cell Line, Tumor (PMID 22922937, 23700110, 23980369)
- Arsenic Trioxide results in decreased positive regulation of cell population proliferation, in Bone and Bones, Cell Line, Tumor (PMID 25555879)
- Arsenic Trioxide results in decreased positive regulation of cell population proliferation, in Hepatocytes, Cell Line, Tumor (PMID 25416439, 27717846)
- Arsenic Trioxide results in decreased positive regulation of cell population proliferation, in Lung, Cell Line, Tumor (PMID 24345465, 24691991)
- Arsenic Trioxide results in decreased positive regulation of cell population proliferation, in MCF-7 Cells (PMID 23255002)
- Arsenic Trioxide results in decreased positive regulation of cell population proliferation, in Neuroglia, Cell Line, Tumor (PMID 24685274)
- Arsenic Trioxide results in decreased positive regulation of cell population proliferation, in Hep G2 Cells (PMID 27318970)
- Arsenic Trioxide results in decreased positive regulation of cell population proliferation, in Osteoblasts, Cell Line, Tumor (PMID 27592447)
- Arsenic Trioxide results in decreased positive regulation of cell population proliferation, in Gastrointestinal Tract, Stromal Cells, Cell Line, Tumor (PMID 27793025)
- Arsenic Trioxide results in decreased positive regulation of cell population proliferation, in Neural Stem Cells, Cell Line, Tumor (PMID 27840903)
- Arsenic Trioxide results in decreased positive regulation of cell population proliferation, in Lung, Epithelial Cells, Cell Line, Tumor (PMID 27794399)
- Arsenic Trioxide results in increased positive regulation of cell population proliferation, in Cell Line, Tumor (PMID 23255470)
- Arsenic Trioxide results in increased positive regulation of cell population proliferation, in Cervix Uteri, Epithelial Cells, Cell Line, Tumor (PMID 25728215)
- [[Arsenic Trioxide results in increased positive regulation of mitophagy] which results in decreased expression of PTGS2 protein] which results in decreased positive regulation of cell population proliferation, in Hep G2 Cells (PMID 27318970)
- [Arsenic Trioxide results in increased susceptibility to PD 173074] which results in decreased positive regulation of cell population proliferation, in Lung, Epithelial Cells, Cell Line, Tumor (PMID 27794399)
- Ascorbic Acid promotes the reaction [Arsenic Trioxide results in decreased positive regulation of cell population proliferation], in Bone and Bones, Cell Line, Tumor (PMID 25555879)
- Bortezomib promotes the reaction [Arsenic Trioxide results in decreased positive regulation of cell population proliferation], in Myeloid Progenitor Cells, Cell Line, Tumor (PMID 22922937)
- [Cisplatin results in decreased response to antineoplastic agent] inhibits the reaction [Arsenic Trioxide results in decreased positive regulation of cell population proliferation], in Lung, Cell Line, Tumor (PMID 24345465)
- Curcumin promotes the reaction [Arsenic Trioxide results in decreased positive regulation of cell population proliferation], in Myeloid Progenitor Cells, Cell Line, Tumor (PMID 27430728)
- Cyclosporine inhibits the reaction [[[Arsenic Trioxide results in increased positive regulation of mitophagy] which results in decreased expression of PTGS2 protein] which results in decreased positive regulation of cell population proliferation], in Hep G2 Cells (PMID 27318970)
- Decitabine promotes the reaction [Arsenic Trioxide results in decreased positive regulation of cell population proliferation], in Myeloid Progenitor Cells, Cell Line, Tumor (PMID 27812249)
- erucin inhibits the reaction [Arsenic Trioxide results in decreased positive regulation of cell population proliferation], in Myeloid Progenitor Cells, Cell Line, Tumor (PMID 22922937)
- erysolin promotes the reaction [Arsenic Trioxide results in decreased positive regulation of cell population proliferation], in Myeloid Progenitor Cells, Cell Line, Tumor (PMID 22922937)
- [FGFR1 protein results in decreased susceptibility to Arsenic Trioxide] which results in increased positive regulation of cell population proliferation, in Lung, Epithelial Cells, Cell Line, Tumor (PMID 27794399)
- HMGB1 protein inhibits the reaction [Arsenic Trioxide results in decreased positive regulation of cell population proliferation], in Myeloid Progenitor Cells, Cell Line, Tumor (PMID 27807322)
- Homoharringtonine promotes the reaction [Arsenic Trioxide results in decreased positive regulation of cell population proliferation], in Myeloid Progenitor Cells, Cell Line, Tumor (PMID 23980369)
- Matrines promotes the reaction [Arsenic Trioxide results in decreased positive regulation of cell population proliferation], in Myeloid Progenitor Cells, Cell Line, Tumor (PMID 23700110)
- MYC protein inhibits the reaction [Arsenic Trioxide results in decreased positive regulation of cell population proliferation], in HL-60 Cells (PMID 25436934)
- PD 173074 promotes the reaction [Arsenic Trioxide results in decreased positive regulation of cell population proliferation], in Lung, Epithelial Cells, Cell Line, Tumor (PMID 27794399)
- [PD 173074 results in increased susceptibility to Arsenic Trioxide] which results in decreased positive regulation of cell population proliferation, in Lung, Epithelial Cells, Cell Line, Tumor (PMID 27794399)
- Plant Extracts promotes the reaction [Arsenic Trioxide results in decreased positive regulation of cell population proliferation], in Myeloid Progenitor Cells, Cell Line, Tumor (PMID 26160715)
- RELA protein inhibits the reaction [Arsenic Trioxide results in decreased positive regulation of cell population proliferation], in HL-60 Cells (PMID 25436934)
- Sorafenib promotes the reaction [Arsenic Trioxide results in decreased positive regulation of cell population proliferation], in Hepatocytes, Cell Line, Tumor (PMID 25416439)
- SP1 protein inhibits the reaction [Arsenic Trioxide results in decreased positive regulation of cell population proliferation], in HL-60 Cells (PMID 25436934)
- sulforaphane promotes the reaction [Arsenic Trioxide results in decreased positive regulation of cell population proliferation], in Myeloid Progenitor Cells, Cell Line, Tumor (PMID 22922937)
- TNFRSF10B protein promotes the reaction [[Arsenic Trioxide co-treated with sanguinarine co-treated with TNFSF10 protein] results in decreased positive regulation of cell population proliferation], in Lung, Cell Line, Tumor (PMID 24345465)
- TNFRSF10B protein promotes the reaction [[Arsenic Trioxide co-treated with sanguinarine] results in decreased positive regulation of cell population proliferation], in Lung, Cell Line, Tumor (PMID 24345465)
- TNFSF10 protein promotes the reaction [[Arsenic Trioxide co-treated with sanguinarine] results in decreased positive regulation of cell population proliferation], in Lung, Cell Line, Tumor (PMID 24345465)
- USF2 protein inhibits the reaction [Arsenic Trioxide results in decreased positive regulation of cell population proliferation], in HL-60 Cells (PMID 25436934)
- [Valproic Acid co-treated with Arsenic Trioxide] affects positive regulation of cell population proliferation, in Precursor Cells, B-Lymphoid, Cell Line, Tumor (PMID 25815518)
- Arsenic Trioxide results in increased positive regulation of cellular response to oxidative stress, in Myeloid Progenitor Cells, Cell Line, Tumor (PMID 25003661)
- Arsenic Trioxide results in increased positive regulation of cellular senescence, in Mesenchymal Stem Cells (PMID 21257625)
- Arsenic Trioxide results in increased positive regulation of cellular senescence, in Cells, Cultured (PMID 21257625)
- 3-methyladenine inhibits the reaction [Arsenic Trioxide results in increased positive regulation of collagen biosynthetic process], in Hepatic Stellate Cells, Cell Line (PMID 30677399)
- Arsenic Trioxide results in increased positive regulation of collagen biosynthetic process, in Hepatic Stellate Cells, Cell Line (PMID 30677399)
- MK-886 inhibits the reaction [Arsenic Trioxide results in increased positive regulation of collagen biosynthetic process], in Hepatic Stellate Cells, Cell Line (PMID 30677399)
- Taurine inhibits the reaction [Arsenic Trioxide results in increased positive regulation of collagen biosynthetic process], in Hepatic Stellate Cells, Cell Line (PMID 30677399)
- Arsenic Trioxide results in increased positive regulation of cysteine-type endopeptidase activity, in Human Umbilical Vein Endothelial Cells (PMID 31274337)
- benzyloxycarbonyl-leucyl-glucyl-tyrosine fluoromethyl ketone inhibits the reaction [Arsenic Trioxide results in increased positive regulation of cysteine-type endopeptidase activity], in Human Umbilical Vein Endothelial Cells (PMID 31274337)
- calpain inhibitor 2 inhibits the reaction [Arsenic Trioxide results in increased positive regulation of cysteine-type endopeptidase activity], in Human Umbilical Vein Endothelial Cells (PMID 31274337)
- 1,2-bis(2-aminophenoxy)ethane N,N,N',N'-tetraacetic acid acetoxymethyl ester inhibits the reaction [Arsenic Trioxide results in increased positive regulation of cytosolic calcium ion concentration], in Human Umbilical Vein Endothelial Cells (PMID 31274337)
- Arsenic Trioxide results in increased positive regulation of cytosolic calcium ion concentration, in Human Umbilical Vein Endothelial Cells (PMID 31274337)
- Arsenic Trioxide results in increased positive regulation of endoplasmic reticulum unfolded protein response, in Myeloid Progenitor Cells, Cell Line, Tumor (PMID 22922937)
- sulforaphane promotes the reaction [Arsenic Trioxide results in increased positive regulation of endoplasmic reticulum unfolded protein response], in Myeloid Progenitor Cells, Cell Line, Tumor (PMID 22922937)
- Arsenic Trioxide results in increased positive regulation of epidermal growth factor-activated receptor activity, in Cell Line, Tumor (PMID 23548265)
- Arsenic Trioxide results in increased positive regulation of epidermal growth factor receptor signaling pathway, in Cell Line, Tumor (PMID 21649584)
- 2-(2-amino-3-methoxyphenyl)-4H-1-benzopyran-4-one inhibits the reaction [Arsenic Trioxide results in increased positive regulation of ERK1 and ERK2 cascade], in Bronchioles, Epithelial Cells, Cell Line (PMID 24934751)
- [Arsenic Trioxide co-treated with PD 173074] results in decreased positive regulation of ERK1 and ERK2 cascade, in Lung, Epithelial Cells, Cell Line, Tumor (PMID 27794399)
- Arsenic Trioxide inhibits the reaction [Deoxyglucose results in increased positive regulation of ERK1 and ERK2 cascade], in Cell Line, Tumor (PMID 23041229)
- Arsenic Trioxide inhibits the reaction [IGF1 protein results in increased positive regulation of ERK1 and ERK2 cascade], in Cell Line, Tumor (PMID 23041229)
- Arsenic Trioxide promotes the reaction [PD 173074 results in increased positive regulation of ERK1 and ERK2 cascade], in Lung, Epithelial Cells, Cell Line, Tumor (PMID 27794399)
- Arsenic Trioxide results in increased positive regulation of ERK1 and ERK2 cascade, in Bronchioles, Epithelial Cells, Cell Line (PMID 24934751)
- benzyloxycarbonylleucyl-leucyl-leucine aldehyde inhibits the reaction [[Arsenic Trioxide co-treated with PD 173074] results in decreased positive regulation of ERK1 and ERK2 cascade], in Lung, Epithelial Cells, Cell Line, Tumor (PMID 27794399)
- MT2A protein inhibits the reaction [Arsenic Trioxide affects positive regulation of ERK1 and ERK2 cascade], in Myoblasts, Cardiac, Cell Line (PMID 23664956)
- [PD 173074 results in increased susceptibility to Arsenic Trioxide] which results in increased positive regulation of ERK1 and ERK2 cascade, in Lung, Epithelial Cells, Cell Line, Tumor (PMID 27794399)
- Arsenic Trioxide results in increased positive regulation of ferroptosis, in Lung (PMID 36509116)
- Arsenic Trioxide results in increased positive regulation of ferroptosis, in Liver, Cell Line, Tumor (PMID 38684648)
- Arsenic Trioxide results in increased positive regulation of ferroptosis, in Brain, Stem Cells, Bone Marrow, Epithelial Cells, Cell Line, Tumor (PMID 38266058)
- Deferoxamine inhibits the reaction [Arsenic Trioxide results in increased positive regulation of ferroptosis], in Brain, Stem Cells, Bone Marrow, Epithelial Cells, Cell Line, Tumor (PMID 38266058)
